tRNA methylation (yeast)

Source: MetaCyc pathway diagram

Processes:
1. a guanine26 in tRNA + SAM => SAH + H+ + an N2-methylguanine26 in tRNA
   catalysed by: YDR120C
2. an N2-methylguanine26 in tRNA + SAM => SAH + an N2dimethylguanine26 in tRNA + H+
   catalysed by: YDR120C
3. a cytosine40 in tRNA precursor + SAM => H+ + a 5 methylcytosine40 in tRNA precursor + SAH
   catalysed by: YBL024W
4. a guanosine34 in tRNA + SAM => a 2'-O-methylguanosine34 in tRNA + SAH + H+
   catalysed by: YBR061C
5. a guanine10 in tRNA + SAM => an N2-methylguanine10 in tRNA + H+ + SAH
   catalysed by: tRNA (guanine10-N2)-methyltransferase (YNR046W, YOL124C)
6. guanine37 in tRNAPhe + SAM => SAH + an N1-methylguanine37 in tRNAPhe + H+
   catalysed by: PAB0505; PAB2272; YHR070W
7. SAM + a cytidine4 in tRNAGly => a 2'-O-methylcytidine4 in tRNAGly(GCC) + H+ + SAH
   catalysed by: YOL125W
8. a cytosine49 in tRNA + SAM => H+ + a 5-methylcytosine49 in tRNA + SAH
   catalysed by: YBL024W
9. an adenine58 in tRNA + SAM => SAH + an N1-methyladenine58 in tRNA + H+
   catalysed by: tRNA (adenine58-N1)-methyltransferase (YNL062C, YJL125C)
10. SAM + a uridine44 in tRNAser => H+ + SAH + a 2'-O-methyluridine44 in tRNAser
   catalysed by: YPL030W
11. SAM + a cytosine34 in tRNA precursor => a 5 methylcytosine34 in tRNA precursor + SAH + H+
   catalysed by: YBL024W; hTrm4
12. SAM + an adenosine4 in tRNAHis => a 2'-O-methyladenosine4 in tRNAHis + SAH + H+
   catalysed by: YOL125W
13. SAM + a cytidine4 in tRNAPro => a 2'-O-methylcytidine4 in tRNAPro + H+ + SAH
   catalysed by: YOL125W
14. a carboxymethyluridine34 in tRNA + SAM => a 5-(2-methoxy-2-oxoethyl)uridine34 in tRNA + SAH
   catalysed by: YML014W; tRNA (carboxymethyluridine34-5-O)-methyltransferase complex (multifunctional methyltransferase subunit TRM112, tRNA (carboxymethyluridine34-5-O)-methyltransferase)
15. SAM + a cytosine48 in tRNA => a 5-methylcytosine48 in tRNA + SAH + H+
   catalysed by: YBL024W

Identifier: PWY-6829
